Reaction: Orotidine 5'-phosphate + Imidodiphosphate <-> Orotate + 5-Phospho-alpha-D-ribose 1-imidodiphosphate (SABIO-RK)

Salmonella typhimurium: orotate phosphoribosyltransferase (EC 2.4.2.10).
  Imidodiphosphate + Orotidine 5'-phosphate => 5-Phospho-alpha-D-ribose 1-imidodiphosphate + Orotate; rate law Michaelis-Menten; pH 8, 30 °C; concentration(Imidodiphosphate) 0.00025 to 0.02 M, concentration(unknown compound) 0 to 2 mg/ml, kcat/Km(Imidodiphosphate) 3.8e+04 M^-1 s^-1, Km(Imidodiphosphate) 0.00094 M, kcat 35 s^-1
Salmonella typhimurium: orotate phosphoribosyltransferase (EC 2.4.2.10), pyrE (P08870). Source: Locations and functional roles of conserved lysine residues in Salmonella typhimurium orotate phosphoribosyltransferase (PMID 7545005).
  Imidodiphosphate + Orotidine 5'-phosphate => 5-Phospho-alpha-D-ribose 1-imidodiphosphate + Orotate
  values for wildtype, pH 8.0, 30.0 °C: Km(Imidodiphosphate) 0.00094 M, kcat(Imidodiphosphate) 35 s^-1, kcat/Km(Imidodiphosphate) 3.8e+04 M^-1 s^-1
  values for mutant K26Q, pH 8.0, 30.0 °C: Km(Imidodiphosphate) 1.1e-06 M, kcat(Imidodiphosphate) 0.12 s^-1, kcat/Km(Imidodiphosphate) 300 M^-1 s^-1
  values for mutant K100A, pH 8.0, 30.0 °C: Km(Imidodiphosphate) 4e-07 M, kcat(Imidodiphosphate) 0.7 s^-1, kcat/Km(Imidodiphosphate) 4000 M^-1 s^-1
  values for mutant K103Q, pH 8.0, 30.0 °C: Km(Imidodiphosphate) 4e-07 M, kcat(Imidodiphosphate) 0.05 s^-1, kcat/Km(Imidodiphosphate) 300 M^-1 s^-1